Reaction: NADP(+) + 1-deoxypentalenate + H2O = pentalen-13-al + O2 + NADPH
Mass and charge balanced.

The same reaction in each source database:
- ModelSEED: NADPH + O2 + Pentalen-13-al = H2O + NADP + 1-deoxypentalenate

Names: RXN-12652.c
EC numbers: 1.14.13.-
Source identifiers: ModelSEED rxn23080
MetaNetX MNXR176475
